Gb4-Cer
KEGG glycan G06659
Also called: GalpNAc-1-3-Galp; (Gal)2 (GalNAc)1 (Glc)1 (Cer)1

[Properties]
Mass: 689.6 (Cer)
Composition: (Gal)2 (GalNAc)1 (Glc)1 (Cer)1

[Cross-references]
CCSD
GlyTouCan: G14543IY
JCGGDB: JCGG-STR002171
